A human disease entry

[Genes]
  INS (insulin)

This disease is Hyperproinsulinemia.
KEGG disease H03052
Category: Inherited metabolic disorder

Familial hyperproinsulinemia is an autosomal dominant disorder characterized by a marked increase in immunoreactive proinsulin-like material in the serum. Mutations in the insulin gene have been reported in patients.

[Classification]
  Human diseases in ICD-11 classification > 05 Endocrine, nutritional or metabolic diseases > Endocrine diseases > Other disorders of glucose regulation or pancreatic internal secretion > 5A4Y  Other specified disorders of glucose regulation or pancreatic internal secretion

[Cross-references]
  ICD-11: 5A4Y
  MeSH: C562776
  OMIM: 616214

[References]
  Chan SJ et al. A mutation in the B chain coding region is associated with impaired proinsulin conversion in a family with hyperproinsulinemia. Proc Natl Acad Sci U S A 84:2194-7 (1987) PMID:3470784
  Warren-Perry MG et al. A novel point mutation in the insulin gene giving rise to hyperproinsulinemia. J Clin Endocrinol Metab 82:1629-31 (1997) PMID:9141561
